# PhnF regulon

Organism: Pseudomonas mendocina ymp
Source: RegPrecise 3
Regulator type: Transcription factor
Regulation mode: repressor
Size: 10 genes in 1 operons
Method: comparative genomics reconstruction; positions are relative to the first gene's start codon

Regulated operons:
Operon phnF-phnG-phnH-phnI-phnJ-phnK-phnL-pnhM-phnN-phnP
  Site: TTGTCTAGACAA at 24 (score 5.2)
  phnF (Pmen_2887): Transcriptional regulator for phosphonates utilization, GntR family
  phnG (Pmen_2886): Methylphosphonate degradation complex, carbon-phosphorus lyase subunit PhnG
  phnH (Pmen_2885): Methylphosphonate degradation complex, carbon-phosphorus lyase subunit PhnH
  phnI (Pmen_2884): Methylphosphonate degradation complex, carbon-phosphorus lyase subunit PhnI
  phnJ (Pmen_2883): Methylphosphonate degradation complex, carbon-phosphorus lyase subunit PhnJ
  phnK (Pmen_2882): Methylphosphonate degradation complex, carbon-phosphorus lyase subunit PhnK
  phnL (Pmen_2881): Methylphosphonate degradation complex, carbon-phosphorus lyase subunit PhnL
  pnhM (Pmen_2880): Alpha-D-ribose-1-methylphosphonate-5-triphosphate hydrolase
  phnN (Pmen_2879): Ribose 1,5-bisphosphokinase activity (phosphoribosyl diphosphate forming)
  phnP (Pmen_2878): Phosphoribosyl 1,2-cyclic phosphodiesterase (EC 3.1.4.-)

Biological process: Phosphonate utilization
Regulator family: GntR/Others
Regulator locus tag: Pmen_2887
Regulog: PhnF - Pseudomonadaceae
